Organism: Bordetella pertussis (strain Tohama I / ATCC BAA-589 / NCTC 13251)

Sub-pathway: S-adenosyl-L-methionine from L-methionine
Step 1 of 1: S-adenosylmethionine synthase, gene metK (BP3071), UniProt Q7VUL5, EC 2.5.1.6
  L-methionine + ATP + H2O = S-adenosyl-L-methionine + phosphate + diphosphate [RHEA:21080]
  Cofactors: Mg(2+), K(+)
  Location: Cytoplasm
  Evidence for the pathway: by sequence model

Pathway: S-adenosyl-L-methionine biosynthesis (amino-acid biosynthesis) in Bordetella pertussis (strain Tohama I / ATCC BAA-589 / NCTC 13251).
